RPL13 (ribosomal protein L13)
Signalling relations curated in SPIKE. Organism: Homo sapiens.

- Member of: Ribosomal proteins (family); 60S ribosomal complex (complex)
- Interacts with: MAP3K1 (Y2H) [PMID 14743216, 17145710]; NFKB2 (Y2H) [PMID 14743216, 17145710]; NCK1 [PMID 17474147]; MAP4K4 [PMID 14743216]; SRC [PMID 17474147]; NCOA1 [PMID 17474147]; PLCG1 [PMID 17474147]; TBK1 (Y2H) [PMID 14743216, 17145710]; MAP3K14 (Y2H) [PMID 14743216, 17145710]; PIK3R1 [PMID 17474147]; GRB2 [PMID 17474147]